(2E,11Z)-icosa-2,11-dienoyl-CoA (cpd31898) in ModelSEED biochemistry

formula C41H66N7O17P3S, charge -4, mass 1053.99; SMILES CCCCCCCC/C=C\CCCCCCC/C=C/C(=O)SCCNC(=O)CCNC(=O)[C@H](O)C(C)(C)COP(=O)([O-])OP(=O)([O-])OC[C@H]1O[C@@H](n2cnc3c(N)ncnc32)[C@H](O)[C@@H]1OP(=O)([O-])[O-]; InChIKey LAECEUXZOONXDY-NWGWHIGPSA-J

Synonyms: (2E,11Z)-eicosadienoyl-CoA; (2E,11Z)-eicosadienoyl-CoA(4-); (2E,11Z)-eicosadienoyl-coenzyme A(4-); (2E,11Z)-icosadienoyl-CoA; (2E,11Z)-icosadienoyl-coenzyme A(4-); 3'-phosphonatoadenosine 5'-{3-[(3R)-3-hydroxy-4-({3-[(2-{[(2E,11Z)-icosa-2,11-dienoyl]sulfanyl}ethyl)amino]-3-oxopropyl}amino)-2,2-dimethyl-4-oxobutyl] diphosphate}; trans-2-(11Z)-icosadienoyl-CoA(4-)

MetaCyc CPD-15362; ChEBI 76388

Formed in:
- 3R-hydroxy-(11Z)-eicos-11-enoyl-CoA <=> H2O + (2E,11Z)-icosa-2,11-dienoyl-CoA (rxn43625)
Consumed in:
- NADPH + H+ + (2E,11Z)-icosa-2,11-dienoyl-CoA => NADP + Icosenoyl-CoA (rxn45904)